# replication initiation and membrane attachment protein
KEGG ortholog K03346
Symbol: dnaB

Pathways:
Homologous recombination (map03440)

Functional classification:
KEGG Orthology (KO) > Brite Hierarchies > Protein families: genetic information processing > DNA replication proteins
DNA replication proteins > Prokaryotic type > DNA Replication Initiation Factors > Initiation factors (bacterial)

Genes in model organisms:
Bacillus subtilis subsp. subtilis 168: dnaB

Cross-references:
COG: COG3611

References:
Bruand C et al. Functional interplay between the Bacillus subtilis DnaD and DnaB proteins essential for initiation and re-initiation of DNA replication. Mol Microbiol 55:1138-50 (2005) doi:10.1111/j.1365-2958.2004.04451.x
